petrobactin biosynthesis

Source: MetaCyc pathway diagram

Processes:
1. 3-dehydroshikimate => H2O + protocatechuate
   catalysed by: NCU06024; QsuB; dehydroshikimate dehydratase; QuiC; AsbF (needs or is activated by Mn2+) (inhibited by Zn2+)
2. H+ + ATP + protocatechuate => (3,4-dihydroxybenzoate)adenylate + diphosphate
3. an apo-[aryl-carrier protein] + coenzyme A => H+ + 3',5'-ADP + a holo-[aryl-carrier protein]
4. a holo-[aryl-carrier protein] + (3,4-dihydroxybenzoate)adenylate => a 3,4-dihydroxybenzoyl-[aryl-carrier protein] + H+ + AMP
5. ATP + citrate + spermidine => AMP + N-citryl-spermidine + diphosphate + H+
   catalysed by: AsbA
6. N-citryl-spermidine + a 3,4-dihydroxybenzoyl-[aryl-carrier protein] => H+ + a holo-[aryl-carrier protein] + N1-(3,4-dihydroxybenzoyl)-N8-citryl-spermidine
   catalysed by: AsbE
7. N1-(3,4-dihydroxybenzoyl)-N8-citryl-spermidine + ATP + spermidine => N1-(3,4-dihydroxybenzoyl)-N8,N'8-citryl-bis(spermidine) + H+ + diphosphate + AMP
   catalysed by: AsbB
8. ATP + N-citryl-spermidine + spermidine => H+ + diphosphate + N8,N'8-citryl-bis(spermidine) + AMP
   catalysed by: AsbB
9. N8,N'8-citryl-bis(spermidine) + a 3,4-dihydroxybenzoyl-[aryl-carrier protein] => H+ + N1-(3,4-dihydroxybenzoyl)-N8,N'8-citryl-bis(spermidine) + aryl-carrier protein
   catalysed by: AsbE
10. N1-(3,4-dihydroxybenzoyl)-N8,N'8-citryl-bis(spermidine) + a 3,4-dihydroxybenzoyl-[aryl-carrier protein] => petrobactin + H+ + aryl-carrier protein
   catalysed by: AsbE

Identifier: PWY-6289
